2'-deoxyadenosine
Homo sapiens, Comparative Toxicogenomics Database, MeSH C058118

2'-deoxyadenosine results in decreased expression of mRNA:
- CDKN1A (PMID 24211769)

Interactions in context:
- [diepoxybutane binds to 2'-deoxyadenosine] which results in decreased activity of POLB protein (PMID 26098310)
- [diepoxybutane binds to 2'-deoxyadenosine] which results in decreased activity of POLI protein (PMID 26098310)
- POLN protein inhibits the reaction [[diepoxybutane binds to 2'-deoxyadenosine] which results in decreased activity of POLI protein] (PMID 26098310)
- [diepoxybutane binds to 2'-deoxyadenosine] which results in decreased activity of POLK protein (PMID 26098310)
- [diepoxybutane binds to 2'-deoxyadenosine] which results in decreased activity of POLN protein (PMID 26098310)

Effects on cell and tissue processes:
- [diepoxybutane binds to 2'-deoxyadenosine] inhibits the reaction [POLB protein results in increased DNA-templated DNA replication] (PMID 26098310)
- [diepoxybutane binds to 2'-deoxyadenosine] inhibits the reaction [POLI protein results in increased DNA-templated DNA replication] (PMID 26098310)
- [diepoxybutane binds to 2'-deoxyadenosine] inhibits the reaction [POLK protein results in increased DNA-templated DNA replication] (PMID 26098310)
- [diepoxybutane binds to 2'-deoxyadenosine] inhibits the reaction [POLN protein results in increased DNA-templated DNA replication] (PMID 26098310)
- [Cantharidin affects regulation of cellular metabolic process] which results in decreased abundance of 2'-deoxyadenosine, in Hepatocytes, Cell Line (PMID 32726682)
